Reaction: ATP + Isoleucine <-> Diphosphate + Isoleucyl-AMP (SABIO-RK)

Bacillus subtilis:
  - ATP + Isoleucine => Diphosphate + Isoleucyl-AMP; rate law Michaelis-Menten; pH 7.8, 37 °C; Km(Isoleucine) 0.00294 M, concentration(Diphosphate) 0.0005 M, concentration(ATP) 0.002 M
Escherichia coli: isoleucine---tRNA ligase (EC 6.1.1.5), ileS (P00956). Source: Evidence from cassette mutagenesis for a structure-function motif in a protein of unknown structure (PMID 3282306).
  - Isoleucine + ATP => Isoleucyl-AMP + Diphosphate; rate law Michaelis-Menten; pH 7.5, 37 °C; concentration(Diphosphate) 0.002 M, Km(ATP) 0.0004 M, concentration(Isoleucine) 0.002 M
  - Isoleucine + ATP => Diphosphate + Isoleucyl-AMP; rate law Michaelis-Menten; pH 7.5, 37 °C; concentration(Diphosphate) 0.002 M, concentration(ATP) 0.001 M, Km(Isoleucine) 5e-06 M
  - ATP + Isoleucine => Diphosphate + Isoleucyl-AMP; concentration(Diphosphate) 0.002 M, Km(Isoleucine) 0.033 M, concentration(ATP) 0.001 M
  - Isoleucine + ATP => Diphosphate + Isoleucyl-AMP; concentration(Isoleucine) 0.002 M, concentration(Diphosphate) 0.002 M, Km(ATP) 0.0015 M